MetaCyc pathway class: S-adenosyl-L-methionine cycle

ModelSEED biochemistry holds 6 reactions in this class.

Broader classes: L-methionine Salvage; L-methionine Biosynthesis; Proteinogenic Amino Acid Biosynthesis; Amino Acid Biosynthesis

Pathways whose reactions all fall in this class (4):
- L-methionine degradation I (to L-homocysteine) (3 reactions)
- S-adenosyl-L-methionine biosynthesis (1 reactions)
- S-adenosyl-L-methionine cycle I (5 reactions)
- S-adenosyl-L-methionine cycle II (4 reactions)